Curated chemical-gene interactions, Comparative Toxicogenomics Database
Organism: Rattus norvegicus

The compound results in decreased expression of protein:
- Gria2 (PMID 29432698)

Interactions in context:
- Ceftriaxone inhibits the reaction [the compound results in decreased expression of and affects the folding of SLC1A2 protein] (PMID 29432698)
- the compound results in decreased expression of and affects the folding of SLC1A2 protein (PMID 29432698)

Effects on cell and tissue processes:
- Ceftriaxone affects the reaction [the compound affects excitatory postsynaptic potential], in Hippocampus (PMID 29432698)
- ifenprodil affects the reaction [the compound affects excitatory postsynaptic potential], in Hippocampus (PMID 29432698)
- the compound affects excitatory postsynaptic potential, in Hippocampus (PMID 29432698)
- Ro 25-6981 affects the reaction [the compound affects excitatory postsynaptic potential], in Hippocampus (PMID 29432698)

Compound: JZL195 (MeSH C000592052)
